Possible Homo sapiens genes, matched automatically to the figure's text: MFN2, BAX, BCL2, MDM2, APAF1, BDNF
Possible Mus musculus genes, matched automatically to the figure's text: Mfn2, Bax, Bcl2, Mdm2, Apaf1, Bdnf

Caption: Mechanisms of Mn-induced apoptosis. Mn exposure results in mitochondrial dysfunction and Bax-associated cytochrome c leakage with subsequent caspase 9 and 3 activation resulting in apoptosis. Mn-induced apoptosis may be aggravated by stimulatory effects of manganese on p53 protein as well as down-regulation of murine double minute 2 (Mdm2) homolog and wild-type p53-induced phosphatase 1 (Wip1) protein, both having inhibitory influence on p53 []. The impact of Mn on p53 signaling may be also mediated by Mn-dependent modulation of ataxia telangiectasia mutated (ATM) kinase []. In turn, Mn may decrease anti-apoptotic effects of Bcl2 and BDNF through inhibiting CREB phosphorylation and subsequent down-regulation of Bcl2 and BDNF expression []. It has been also demonstrated that mitochondrial pathway of apoptosis may be also aggravated by Mn-induced alteration of mitofusin 2 (Mfn2) expression, a protein involved in mitochondrial fusion and functioning [].
Paper: Molecular Targets of Manganese-Induced Neurotoxicity: A Five-Year Update. Alexey A. Tinkov, et al. Int J Mol Sci. 2021 May;22(9):4646. PMC8124173, F3
Pathway figure: Molecular Targets of Manganese-Induced Neurotoxicity: A Five-Year Update
